An enzyme

Reactions in KEGG
  Monacolin L acid + Oxygen + [Reduced NADPH---hemoprotein reductase] <=> Monacolin J acid + [Oxidized NADPH---hemoprotein reductase] + H2O (R10794)

The enzyme described above: Transferred to 1.14.14.125
EC 1.14.13.198
Class: Oxidoreductases > Acting on paired donors, with incorporation or reduction of molecular oxygen > With NADH or NADPH as one donor, and incorporation of one atom of oxygen into the other donor

Comment
  Transferred entry: monacolin L hydroxylase. Now EC 1.14.14.125, monacolin L hydroxylase

History
  EC 1.14.13.198 created 2014, deleted 2018
